MNXR112121: N-acetyl-4-O-acetylneuraminate 4-O-acetylhydrolase

Reaction: N-acetylneuraminate (MNXM1106046) + H(+) (MNXM1) + acetate (MNXM26) = N-acetyl-4-O-acetylneuraminate (MNXM1368899) + H2O (WATER)
Mass and charge balanced.
EC numbers: 3.1.1.53 (sialate O-acetylesterase)

The same reaction in each source database:
- KEGG R08600 (N-acetyl-4-O-acetylneuraminate 4-O-acetylhydrolase): N-Acetyl-4-O-acetylneuraminate + H2O <=> N-Acetylneuraminate + Acetate
- MetaCyc RXN-13181: N-acetyl-4-O-acetylneuraminate + H2O => N-acetylneuraminate + H+ + acetate
- Rhea 25564: N-acetyl-4-O-acetylneuraminate + H2O = N-acetylneuraminate + acetate + H(+)
- ModelSEED rxn14365 (N-Acetyl-4-O-acetylneuraminate 4-O-acetylhydrolase; R08600): H2O + N-Acetyl-4-O-acetylneuraminate = Acetate + H+ + Neu5Ac
- ModelSEED rxn23446 (RXN-13181.c; N-Acetyl-4-O-acetylneuraminate 4-O-acetylhydrolase): H2O + N-Acetyl-4-O-acetylneuraminate = Acetate + H+ + Neu5Ac
